supt6h (ZFIN:ZDB-GENE-030131-7949)
GO-CAM causal activity model. Organism: Danio rerio.

Annotated activities:
- supt6h acts causally upstream of or within somitogenesis [PMID 17570355]
- supt6h acts causally upstream of or within otic vesicle development [PMID 9007247]
- supt6h acts causally upstream of or within heart development [PMID 19652097]
- supt6h acts causally upstream of or within embryonic heart tube development [PMID 17570355]